An enzyme

Reaction:
  11-oxo-beta-amyrin + 3 O2 + 3 [reduced NADPH---hemoprotein reductase] = glycyrrhetinate + 3 [oxidized NADPH---hemoprotein reductase] + 4 H2O (overall reaction)
  (1a) 11-oxo-beta-amyrin + O2 + [reduced NADPH---hemoprotein reductase] = 30-hydroxy-11-oxo-beta-amyrin + [oxidized NADPH---hemoprotein reductase] + H2O
  (1b) 30-hydroxy-11-oxo-beta-amyrin + O2 + [reduced NADPH---hemoprotein reductase] = glycyrrhetaldehyde + [oxidized NADPH---hemoprotein reductase] + 2 H2O
  (1c) glycyrrhetaldehyde + O2 + [reduced NADPH---hemoprotein reductase] = glycyrrhetinate + [oxidized NADPH---hemoprotein reductase] + H2O

Reactions in KEGG:
  11-Oxo-beta-amyrin + 3 Oxygen + 3 [Reduced NADPH---hemoprotein reductase] <=> Glycyrrhetinate + 3 [Oxidized NADPH---hemoprotein reductase] + 4 H2O (R10316)
  11-Oxo-beta-amyrin + Oxygen + [Reduced NADPH---hemoprotein reductase] <=> 30-Hydroxy-11-oxo-beta-amyrin + [Oxidized NADPH---hemoprotein reductase] + H2O (R10313)
  30-Hydroxy-11-oxo-beta-amyrin + Oxygen + [Reduced NADPH---hemoprotein reductase] <=> Glycyrrhetaldehyde + [Oxidized NADPH---hemoprotein reductase] + 2 H2O (R10314)
  Glycyrrhetaldehyde + Oxygen + [Reduced NADPH---hemoprotein reductase] <=> Glycyrrhetinate + [Oxidized NADPH---hemoprotein reductase] + H2O (R10315)

Substrates:
  11-oxo-beta-amyrin; O2; [reduced NADPH---hemoprotein reductase]; 30-hydroxy-11-oxo-beta-amyrin; glycyrrhetaldehyde

Products:
  glycyrrhetinate; [oxidized NADPH---hemoprotein reductase]; H2O; 30-hydroxy-11-oxo-beta-amyrin; glycyrrhetaldehyde

This enzyme is 11-oxo-beta-amyrin 30-oxidase.
EC 1.14.14.115
Class: Oxidoreductases > Acting on paired donors, with incorporation or reduction of molecular oxygen > With reduced flavin or flavoprotein as one donor, and incorporation of one atom of oxygen into the other donor
Systematic name: 11-oxo-beta-amyrin,[reduced NADPH---hemoprotein reductase]:oxygen oxidoreductase (30-hydroxylating)
Also called: CYP72A; CYP72A154; 11-oxo-beta-amyrin 30-monooxygenase

Comment:
  A cytochrome P-450 (heme-thiolate) protein. The enzyme from the plant Glycyrrhiza uralensis (licorice) is involved in the biosynthesis of the triterpenoid saponin glycyrrhizin. The enzyme from the plant Medicago truncatula can also hydroxylate beta-amyrin.

Orthologs:
  11-oxo-beta-amyrin 30-oxidase (CYP72A, K17873)

History:
  EC 1.14.14.115 created 2013 as EC 1.14.13.173, transferred 2018 to EC 1.14.14.115

References:
  Seki H et al. Triterpene functional genomics in licorice for identification of CYP72A154 involved in the biosynthesis of glycyrrhizin. Plant Cell 23:4112-23 (2011) PMID:22128119
